A KEGG ortholog group

[Functional classification]
* KEGG Orthology (KO) > Not Included in Pathway or Brite > Unclassified: metabolism > Enzymes with EC numbers
* Enzymes > 1. Oxidoreductases > 1.14  Acting on paired donors, with incorporation or reduction of molecular oxygen > 1.14.15  With reduced iron-sulfur protein as one donor, and incorporation of one atom of oxygen into the other donor > 1.14.15.38  N,N-dimethyl phenylurea N-demethylase

This ortholog is N,N-dimethyl phenylurea N-demethylase alpha subunit.
KEGG ortholog K24702
Symbol: pdmA
EC: 1.14.15.38

[Cross-references]
* COG: COG4638

[References]
* Gu T et al. The novel bacterial N-demethylase PdmAB is responsible for the initial step of N,N-dimethyl-substituted phenylurea herbicide degradation. Appl Environ Microbiol 79:7846-56 (2013) doi:10.1128/AEM.02478-13
